5-Hydroxy-2-polyprenylphenol (cpd12781) in ModelSEED biochemistry

formula C16H22O2, charge 0, mass 246.0

KEGG C05808

Formed in:
- 3 S-Adenosyl-homocysteine + 3 H+ + QH2 <=> O2 + 3 S-Adenosyl-L-methionine + 5-Hydroxy-2-polyprenylphenol (rxn06107)
Consumed in:
- 2 5-Hydroxy-2-polyprenylphenol <=> O2 + 2 2-Polyprenylphenol (rxn05768)